Regulon: NrdR regulon
Species: Vibrio harveyi ATCC BAA-1116
Database: RegPrecise 3
Biological process: Deoxyribonucleotide biosynthesis
Effector: Deoxyribonucleotides
Regulator family: NrdR
Regulator locus tag: VIBHAR_01165
Regulog: NrdR - Vibrionales
Regulator type: Transcription factor
Regulation mode: repressor
Size: 5 genes in 2 operons
Method: comparative genomics reconstruction; positions are relative to the first gene's start codon

Regulated operons:
Operon nrdD-nrdG
  Sites: CCACAATATATTGTGT at -90 (score 5.6); TAACCCCATATAGTGT at -59 (score 4.6)
  nrdD (VIBHAR_05713): Ribonucleotide reductase of class III (anaerobic), large subunit (EC 1.17.4.2)
  nrdG (VIBHAR_05714): Ribonucleotide reductase of class III (anaerobic), activating protein (EC 1.97.1.4)
Operon nrdA-nrdB-yfaE
  Sites: CCCCTATATGTTGTGT at -133 (score 5.6); CTACAATATATAGATA at -112 (score 4.2)
  nrdA (VIBHAR_02733): Ribonucleotide reductase of class Ia (aerobic), alpha subunit (EC 1.17.4.1)
  nrdB (VIBHAR_02734): Ribonucleotide reductase of class Ia (aerobic), beta subunit (EC 1.17.4.1)
  yfaE (VIBHAR_02735): Ferredoxin
